Canonical and non-canonical nuclear factor kappaB pathways
BIRC3 mutations in chronic lymphocytic leukemia – uncommon and unfavorable. Eugen Tausch, et al. Haematologica. 2020 Feb;105(2):255-256. PMC7012489, F1

The canonical and non-canonical nuclear factor kappaB pathways. In the canonical nuclear factor kappaB (NFκB) pathway, activation of the B-cell receptor (BCR) results in a shift of the transcription factors c-Rel, p65 and p50 to the nucleus if not sequestered by IKB. In the non-anonical pathway, activation of MAP3K14 results in proteolytic cleavage of p100 to p52, which as a heterodimer with Rel-B serves as a transcription regulator. BIRC3, which is part of the negative regulatory complex, induces proteosomal degradation of MAP3K14, the major driver of activation of the non-canonical NFκB pathway.

Automatic matches of the figure's words to Homo sapiens gene names (unchecked): CD40, BIRC3, BCL2
